Signed pathway graph from NCI-PID. Organism: Homo sapiens.

- GR alpha/HSP90/FKBP51/HSP90 promotes (+) regulation of protein stability (process)
- NF kappa B1 p50/RelA activates transcription of (+) SELE; ICAM1; IL8; IL6
- cortisol activates or gives rise to (+) MDM2
- AP-1/NFAT1-c-4 activates transcription of (+) IL13; IL5; IL2
- Cbp/p300 activates transcription of (+) SGK1
- Cbp/p300 promotes (+) histone acetylation (process)
- Cbp/p300 represses transcription of (-) KRT14
- TP53 activates transcription of (+) BAX; CDKN1A
- GATA3 activates transcription of (+) IL13; IL5
- NF kappa B1 p50/RelA/PKAc is a complex of PKA Family-active, NR3C1, NF kappa B1 p50/RelA
- GR/PKAc is a complex of PKA Family-active, NR3C1, NF kappa B1 p50/RelA
- response to hypoxia activates or gives rise to (+) MDM2
- response to hypoxia promotes (+) proteasomal ubiquitin-dependent protein catabolic process (process)
- MDM2 promotes (+) proteasomal ubiquitin-dependent protein catabolic process (process)
- response to stress activates transcription of (+) EGR1
- response to stress promotes (+) MAPKKK cascade (process)
- AKT1 represses transcription of (-) PEPCK
- CDK5R1/CDK5 activates or gives rise to (+) cortisol/GR alpha (dimer)
- CREB1 activates transcription of (+) CGA
- ERK1-2-active activates or gives rise to (+) cortisol/GR alpha (dimer)
- GSK3B activates or gives rise to (+) cortisol/GR alpha (dimer)
- HDAC1 represses transcription of (-) IL5
- JNK family-active activates or gives rise to (+) cortisol/GR alpha (dimer)
- NFATc activates transcription of (+) IL4
- NR4A1 activates transcription of (+) POMC
- PBX1 activates transcription of (+) PRL
- POU1F1 activates transcription of (+) PRL
- POU2F1 activates transcription of (+) PRL
- GR alpha/HSP90/FKBP51/HSP90/PP5C is a complex of PPP5C, GR alpha/HSP90/FKBP51/HSP90
- Pituitary Gland activates transcription of (+) PRL
- GR alpha/HSP90/FKBP51/HSP90/14-3-3 is a complex of SFN, GR alpha/HSP90/FKBP51/HSP90
- SPI1 activates transcription of (+) FCGR1
- STAT1 (dimer) activates transcription of (+) IRF1
- STAT3 (dimer)-active activates transcription of (+) FGG
- STAT5 (dimer)-active activates transcription of (+) CSN2
- SUMO2 activates or gives rise to (+) cortisol/GR alpha (dimer)
- TIF2/SUV420H1 is a complex of SUV420H1, NCOA2
- T-Lymphocyte activates or gives rise to (+) cortisol/GR alpha (dimer)
- TBP activates transcription of (+) BGLAP
- TSG101 promotes (+) regulation of protein stability (process)
- YWHAH suppresses (-) proteasomal ubiquitin-dependent protein catabolic process (process)
- interferon-gamma receptor activity activates transcription of (+) FCGR1
- p38alpha-beta-active activates or gives rise to (+) cortisol/GR alpha (dimer)
- prolactin receptor activity activates transcription of (+) CSN2
- response to UV activates or gives rise to (+) cortisol/GR alpha (dimer)
- cortisol/GR alpha (monomer) is a complex of cortisol/GR alpha (monomer)/Hsp90/FKBP52/HSP90
- cortisol/GR alpha (monomer) activates transcription of (+) CSN2; FCGR1; IRF1; FGG
- cortisol/GR alpha (monomer) inhibits (-) MAPK8
- cortisol/GR alpha (monomer) represses transcription of (-) BGLAP; IL13; POMC; SELE; IL4; ICAM1; IL5; CGA; PRL; IL8; IFNG; KRT17; IL6; KRT5; IL2; VIPR1; KRT14; TBX21
- cortisol/GR alpha (monomer) suppresses (-) histone acetylation (process)
- MAPK8 activates or gives rise to (+) JUN
- JUN (dimer) is a complex of JUN
- JUN (dimer) activates transcription of (+) AFP
- AP-1 is a complex of FOS, JUN
- AP-1 activates transcription of (+) MMP1; IFNG; KRT17; KRT5
- cortisol/GR alpha (monomer)/AP-1 is a complex of AP-1, cortisol/GR alpha (monomer)
- cortisol/GR alpha (monomer)/AP-1 represses transcription of (-) MMP1; AFP
- NF kappa B1 p50/RelA/Cbp/cortisol/GR alpha (monomer)/HDAC2 is a complex of interleukin-1 receptor activity, HDAC2, cortisol/GR alpha (monomer), NF kappa B1 p50/RelA/Cbp
- NF kappa B1 p50/RelA/Cbp/cortisol/GR alpha (monomer)/HDAC2 represses transcription of (-) CSF2
- histone acetylation activates transcription of (+) CSF2
- cortisol/GR alpha (dimer) is a complex of cortisol/GR alpha (dimer)/Hsp90/FKBP52/HSP90
- cortisol/GR alpha (dimer) activates or gives rise to (+) cortisol/GR alpha (dimer)
- cortisol/GR alpha (dimer) activates transcription of (+) EGR1; AFP; NR1I3; TAT
- cortisol/GR alpha (dimer) promotes (+) MAPKKK cascade (process); apoptosis (process); degradation (process); proteasomal ubiquitin-dependent protein catabolic process (process)
- cortisol/GR alpha (dimer) represses transcription of (-) BAX; POMC; CDKN1A; SGK1; TAT
- cortisol/GR alpha (dimer)/p53 is a complex of TP53, cortisol/GR alpha (dimer)
- cortisol/GR alpha (dimer)/p53 promotes (+) proteasomal ubiquitin-dependent protein catabolic process (process)
- cortisol/GR alpha/BRG1/BAF155/BAF170/BAF60A is a complex of BRG1/BAF155/BAF170/BAF60A, cortisol/GR alpha (dimer)
- cortisol/GR alpha/BRG1/BAF155/BAF170/BAF60A activates transcription of (+) SGK1
- cortisol/GR alpha/BRG1/BAF155/BAF170/BAF60A promotes (+) chromatin remodeling (process)
- cortisol/GR alpha (dimer)/Src-1 is a complex of NCOA1, cortisol/GR alpha (dimer)
- cortisol/GR alpha (dimer)/Src-1 activates transcription of (+) PEPCK
- cortisol/GR alpha (dimer)/TIF2 is a complex of NCOA2, GR beta, cortisol/GR alpha (dimer)
- GR beta/TIF2 is a complex of NCOA2, GR beta, cortisol/GR alpha (dimer)
- cortisol/GR alpha (dimer)/Hsp90/FKBP52/HSP90 is a complex of FKBP4, GR alpha/HSP90/FKBP51/HSP90, cortisol
- FKBP4 is released or formed from cortisol/GR alpha (dimer)/Hsp90/FKBP52/HSP90, cortisol/GR alpha (monomer)/Hsp90/FKBP52/HSP90
- cortisol/GR alpha (monomer)/Hsp90/FKBP52/HSP90 is a complex of FKBP4, GR alpha/HSP90/FKBP51/HSP90, cortisol
- HSP90AA1 is released or formed from cortisol/GR alpha (dimer)/Hsp90/FKBP52/HSP90, cortisol/GR alpha (monomer)/Hsp90/FKBP52/HSP90
- FKBP5 is released or formed from FKBP4, GR alpha/HSP90/FKBP51/HSP90, cortisol

Genes (65): AFP, AKT1, BAX, BGLAP, CDK5, CDK5R1, CDKN1A, CGA, CREB1, CSF2, CSN2, CXCL8, EGR1, FGG, FKBP4, FKBP5, FOS, GATA3, GSK3B, HDAC1, HDAC2, HSP90AA1, ICAM1, IFNG, IL13, IL2, IL4, IL5, IL6, IRF1, JUN, KMT5B, KRT14, KRT17, KRT5, MAPK8, MDM2, MMP1, NCOA1, NCOA2, NFATC1, NR1I3, NR3C1, NR4A1, PBX1, PCK2, POMC, POU1F1, POU2F1, PPP5C, PRL, SELE, SFN, SGK1, SPI1, STAT1, STAT3, SUMO2, TAT, TBP, TBX21, TP53, TSG101, VIPR1, YWHAH

Pathway: Glucocorticoid receptor regulatory network